BRME1: pathway-derived functional interactions
Reactome functional interaction network. Organism: Homo sapiens.

BRME1 is acted on by [expression control] E2F1.